Ortholog: Ino eighty subunit 2
KEGG ortholog K11676
Symbol: IES2

[Pathways]
* ATP-dependent chromatin remodeling (map03082)

[Functional classification]
* KEGG Orthology (KO) > Brite Hierarchies > Protein families: genetic information processing > Chromosome and associated proteins
* Chromosome and associated proteins > Eukaryotic type > Chromatin remodeling factors > INO80 complex (yeast)

[Genes in model organisms]
* Saccharomyces cerevisiae (budding yeast): IES2
* Schizosaccharomyces pombe (fission yeast): ies2

[References]
* Vincent JA et al. ATP-dependent chromatin remodeling shapes the DNA replication landscape. Nat Struct Mol Biol 15:477-84 (2008) doi:10.1038/nsmb.1419
